Pathway figure: Metabolic adaptations in MS
Paper: Thinking outside the box: non-canonical targets in multiple sclerosis. Laura Bierhansl, et al. Nat Rev Drug Discov. 2022 Jun 6 ;21(8):578-600. PMC9169033, F4
Possible Homo sapiens genes, matched automatically to the figure's text: HLA-DRB1, GLS, CD4, FAS
Possible Mus musculus genes, matched automatically to the figure's text: Gls, Cd4, Fas

Caption: a | A variety of metabolic changes indicated by the different levels of metabolites in multiple sclerosis (MS) are known to occur. It is assumed that the MS brain metabolism has increased glycolysis and therefore a reduction of the flux through the tricarboxylic acid cycle (TCA) and oxidative phosphorylation (OXPHOS). Furthermore, other pathways such as the urea cycle, the kynurenine pathway and glutamine metabolism are also affected in MS. Red upwards and downwards arrows indicate changes in the metabolite level or metabolic pathways (grey circular arrows, changes in red) in MS. b | T cell subtypes show different metabolic properties. In MS, T cells seem to increase their metabolic fluxes (indicated by red upwards and downwards arrows); however, after differentiation, they display a different metabolic profile. T memory (Tmem) cells rely on fatty acid oxidation (FAO) and OXPHOS, whereas T helper 17 (TH17) cells display increased fatty acid synthesis (FAS), glycolysis and glutaminolysis. c | Metabolic active pathways of neurons (yellow) and astrocytes (blue). Neurons rely on the astrocyte–neuron lactate shuttle for their energy supply. Astrocytes take up glucose and metabolize it to pyruvate using glycolysis, and, finally, lactate is generated through lactate dehydrogenase (LDH). Lactate can exit the cell and the extracellular lactate can be shuttled into neurons to either fuel neuronal ATP synthesis or to generate reducing agents such as NADPH to maintain redox homeostasis. In MS, this mechanism seems to be diminished (indicated by red upwards and downwards arrows). ADMA, asymmetric dimethylarginine; BCAA, branched-chain amino acid; GLS, glutamine synthetase; iNOS, inducible nitric oxide synthetase; KA, kynurenic acid; NO, nitric oxide; PPP, pentose phosphate pathway; QA, quinolinic acid.
